PLCB1 (phospholipase C, beta 1 (phosphoinositide-specific))
Signalling relations curated in SPIKE. Organism: Homo sapiens.

- Member of: PLC-beta (family)
- Upstream: MAPK3 activates (+) PLCB1 by phosphorylation [Vitale 2001, PMID 11481231]
- Upstream: MAPK1 activates (+) PLCB1 by phosphorylation [Vitale 2001, PMID 11481231]
- Interacts with: SPTBN1 (Y2H) [PMID 20936779]